# CTBP2 (C-terminal binding protein 2)

Organism: Homo sapiens
Source: CollecTRI
Content: signed transcription factor to target gene interactions collected from curated and text-mined resources

Repressed targets (4):
- CDH1 (cadherin 1): ExTRI, SIGNOR; PMID 16356938, 21315774
- BRCA1 (BRCA1 DNA repair associated): ExTRI, NTNU curated; PMID 23730208
- AGT (angiotensinogen): NTNU curated; PMID 19564408
- RETN (resistin): NTNU curated; PMID 19564408

Targets with no sign in the literature, counted as activated by default (12):
- CTBP1 (C-terminal binding protein 1): ExTRI; PMID 16258936
- BIK (BCL2 interacting killer): ExTRI; PMID 19798104
- CDKN2A (cyclin dependent kinase inhibitor 2A): ExTRI; PMID 19798104, 23255392
- FGF3 (fibroblast growth factor 3): ExTRI; PMID 11504872
- BBC3 (BCL2 binding component 3): ExTRI, NTNU curated; PMID 19798104
- ACHE (acetylcholinesterase (Yt blood group)): ExTRI; PMID 17546044
- TIAM1 (TIAM Rac1 associated GEF 1): ExTRI; PMID 23264848
- CALCA (calcitonin related polypeptide alpha): ExTRI; PMID 19798104
- ATXN1 (ataxin 1): ExTRI; PMID 21315774
- IL2 (interleukin 2): ExTRI; PMID 19181930
- KAT2B (lysine acetyltransferase 2B): ExTRI; PMID 20363750
- HP (haptoglobin): ExTRI; PMID 19798104
